# (2E,6E)-farnesyl-diphosphate:isopentenyl-diphosphate farnesyltranstransferase (adding 4 isopentenyl units)
KEGG reaction R09247

[Equation]
trans,trans-Farnesyl diphosphate + 4 Isopentenyl diphosphate <=> all-trans-Heptaprenyl diphosphate + 4 Diphosphate

[Compounds]
  Diphosphate (C00013, H4P2O7)
  Isopentenyl diphosphate (C00129, C5H12O7P2)
  trans,trans-Farnesyl diphosphate (C00448, C15H28O7P2)
  all-trans-Heptaprenyl diphosphate (C04216, C35H60O7P2)

[Substrate-product pairs]
  Isopentenyl diphosphate / all-trans-Heptaprenyl diphosphate (RC00279)

[Pathways]
  Terpenoid backbone biosynthesis (map00900)
  Biosynthesis of secondary metabolites (map01110)

[Enzymes]
  heptaprenyl diphosphate synthase (EC 2.5.1.30)

[Orthologs]
  heptaprenyl diphosphate synthase component 1 (hepS, K00805)
  heptaprenyl diphosphate synthase component 2 (hepT, K24873)

[Comment]
  4-step reaction (see R02061+R07475+R05613+R05612)

[Cross-references]
  RHEA: 27797
